Pathway figure: The molecular pathway required for NOD2-dependent autophagy
Paper: A Dual Role for Receptor-interacting Protein Kinase 2 (RIP2) Kinase Activity in Nucleotide-binding Oligomerization Domain 2 (NOD2)-dependent Autophagy. Craig R. Homer, et al. J Biol Chem. 2012 Jul 20;287(30):25565-25576. PMC3408141, F8
Text mining of the figure suggests these Homo sapiens genes: PPP2R1A, NOD2, ULK1, ATG16L1

Caption: Model of the molecular pathway required for NOD2-dependent autophagy. Essential activating components identified in this study are outlined in black and filled in with dark gray, whereas negative regulators are shown in light gray. Non-essential NOD2 signaling molecules are shown in light gray outlines. Connecting lines ending in balls indicate an inhibitory effect. Dashed lines indicate an indirect link between components.
